Organism: Streptococcus mutans serotype c (strain ATCC 700610 / UA159)

Member: 7-cyano-7-deazaguanine synthase, gene queC (SMU_919c), UniProt Q8DUK7, EC 6.3.4.20
  7-carboxy-7-carbaguanine + NH4(+) + 2 ATP => 7-cyano-7-carbaguanine + 2 AMP + 2 diphosphate + 2 H(+) [RHEA:27982]
  7-carboxy-7-carbaguanine + ATP + H(+) => 7-carboxyadenylyl-7-carbaguanine + diphosphate [RHEA:85175]
  7-carboxyadenylyl-7-carbaguanine + NH4(+) => 7-amido-7-carbaguanine + AMP + 2 H(+) [RHEA:85179]
  7-amido-7-carbaguanine + ATP => 7-iminomethyladenylyl-7-carbaguanine + diphosphate [RHEA:85183]
  7-iminomethyladenylyl-7-carbaguanine => 7-cyano-7-carbaguanine + AMP + H(+) [RHEA:85187]
  Cofactors: Zn(2+)
  Function: Catalyzes the ATP-dependent conversion of 7-carboxy-7-deazaguanine (CDG) to 7-cyano-7-deazaguanine (preQ(0)).
  Evidence for the pathway: by sequence model

Pathway: 7-cyano-7-deazaguanine biosynthesis (purine metabolism) in Streptococcus mutans serotype c (strain ATCC 700610 / UA159).
